Naproxen sodium (USP)
KEGG drug D00970
Also called: Anaprox (TN)

Properties
Formula: C14H13O3. Na
Exact mass: 252.0762
Mol weight: 252.24

Efficacy
Analgesic, Anti-inflammatory, Antipyretic, COX inhibitor

Diseases
Rheumatoid arthritis
Ankylosing spondylitis
Polyarticular juvenile idiopathic arthritis
Acute gout

Targets
PTGS1 (COX1)
PTGS2 (COX2)

Pathways of the targets
Arachidonic acid metabolism (hsa00590)

Class
Anti-inflammatory
DG01504  Nonsteroidal anti-inflammatory drug (NSAID)
DG01908  Anti-inflammatory drug, propionic acid derivative

Products
NAPROXEN SODIUM (A-S Medication Solutions), NAPROXEN SODIUM (A-S Medication Solutions), NAPROXEN SODIUM (Actavis Pharma), NAPROXEN SODIUM (Alvogen), NAPROXEN SODIUM (Amneal Pharmaceuticals of New York LLC), NAPROXEN SODIUM (Aurobindo Pharma Limited), NAPROXEN SODIUM (AvKARE), NAPROXEN SODIUM (AvKARE), NAPROXEN SODIUM (AvPAK), NAPROXEN SODIUM (Bryant Ranch Prepack), NAPROXEN SODIUM (Bryant Ranch Prepack), NAPROXEN SODIUM (Bryant Ranch Prepack), NAPROXEN SODIUM (DIRECT RX), NAPROXEN SODIUM (DIRECT RX), ANAPROX (DIRECT RX), NAPROXEN (DIRECT RX), NAPROXEN SODIUM (Direct_Rx), NAPROXEN SODIUM (Dr. Reddy's Laboratories), NAPROXEN SODIUM (Lake Erie Medical DBA Quality Care Products LLC), NAPROXEN SODIUM (Medsource Pharmaceuticals), NAPROXEN SODIUM (NuCare Pharmaceuticals), NAPROXEN SODIUM (NuCare Pharmaceuticals), NAPROXEN SODIUM (PD-Rx Pharmaceuticals), NAPROXEN SODIUM (Preferred Pharmaceuticals), NAPROXEN SODIUM (Preferred Pharmaceuticals), NAPROXEN SODIUM (Preferred Pharmaceuticals), NAPROXEN SODIUM (Proficient Rx LP), NAPROXEN SODIUM (Proficient Rx LP), NAPROXEN SODIUM (REMEDYREPACK), NAPROXEN SODIUM (REMEDYREPACK), NAPROXEN SODIUM (SA3), NAPROXEN SODIUM (ScieGen Pharmaceuticals)

Classification
Anatomical Therapeutic Chemical (ATC) classification > G GENITO URINARY SYSTEM AND SEX HORMONES > G02 OTHER GYNECOLOGICALS > G02C OTHER GYNECOLOGICALS > G02CC Antiinflammatory products for vaginal administration > G02CC02 Naproxen
Anatomical Therapeutic Chemical (ATC) classification > M MUSCULO-SKELETAL SYSTEM > M01 ANTIINFLAMMATORY AND ANTIRHEUMATIC PRODUCTS > M01A ANTIINFLAMMATORY AND ANTIRHEUMATIC PRODUCTS, NON-STEROIDS > M01AE Propionic acid derivatives > M01AE02 Naproxen
Anatomical Therapeutic Chemical (ATC) classification > M MUSCULO-SKELETAL SYSTEM > M02 TOPICAL PRODUCTS FOR JOINT AND MUSCULAR PAIN > M02A TOPICAL PRODUCTS FOR JOINT AND MUSCULAR PAIN > M02AA Antiinflammatory preparations, non-steroids for topical use > M02AA12 Naproxen
USP drug classification > Analgesics > Nonsteroidal Anti-inflammatory Drugs > Naproxen
Drug groups > Anti-inflammatory > DG01504  Nonsteroidal anti-inflammatory drug (NSAID) > DG01908  Anti-inflammatory drug, propionic acid derivative > DG00455  Naproxen
Target-based classification of drugs > Enzymes > Oxidoreductases (EC1) > Prostaglandin synthase > PTGS1 (COX1)
Target-based classification of drugs > Enzymes > Oxidoreductases (EC1) > Prostaglandin synthase > PTGS2 (COX2)
Rx-to-OTC switch list in the USA [br08315.html]

Comment
Propionic acid derivative
ATC code: G02CC02 M01AE02 M02AA12
Chemical structure group: DG00455
Product (DG00455): D00118<JP/US> D00970<US>
Product (mixture): D11577<US>

Cross-references
CAS: 26159-34-2
PubChem: 7848033
ChEBI: 7477
LigandBox: D00970
J-GLOBAL: J17.059C
